Glycerolipid metabolism in Xenopus laevis (African clawed frog)

Class: Lipid metabolism

Member: Acylglycerol kinase, mitochondrial, gene agk, UniProt Q7ZYJ3, EC 2.7.1.107, 2.7.1.138, 2.7.1.94
  a monoacylglycerol + ATP => a monoacyl-sn-glycero-3-phosphate + ADP + H(+) [RHEA:19293]
  a 1,2-diacyl-sn-glycerol + ATP => a 1,2-diacyl-sn-glycero-3-phosphate + ADP + H(+) [RHEA:10272]
  an N-acylsphing-4-enine + ATP => an N-acylsphing-4-enine 1-phosphate + ADP + H(+) [RHEA:17929]
  1-(9Z-octadecenoyl)-sn-glycerol + ATP => 1-(9Z-octadecenoyl)-sn-glycero-3-phosphate + ADP + H(+) [RHEA:41079]
  1,2-di-(9Z-octadecenoyl)-sn-glycerol + ATP => 1,2-di-(9Z-octadecenoyl)-sn-glycero-3-phosphate + ADP + H(+) [RHEA:40327]
  a 1-acyl-sn-glycerol + ATP => a 1-acyl-sn-glycero-3-phosphate + ADP + H(+) [RHEA:33747]
  1-hexadecanoyl-sn-glycerol + ATP => 1-hexadecanoyl-sn-glycero-3-phosphate + ADP + H(+) [RHEA:43308]
  a 2-acylglycerol + ATP => a 2-acyl-sn-glycerol 3-phosphate + ADP + H(+) [RHEA:39847]
  2-(5Z,8Z,11Z,14Z-eicosatetraenoyl)-glycerol + ATP => 2-(5Z,8Z,11Z,14Z-eicosatetraenoyl)-sn-glycero-3-phosphate + ADP + H(+) [RHEA:43316]
  1-(5Z,8Z,11Z,14Z-eicosatetraenoyl)-sn-glycerol + ATP => 1-(5Z,8Z,11Z,14Z-eicosatetraenoyl)-sn-glycero-3-phosphate + ADP + H(+) [RHEA:43328]
  N-(hexanoyl)sphing-4-enine + ATP => N-hexanoylsphing-4-enine 1-phosphate + ADP + H(+) [RHEA:43312]
  Cofactors: Mg(2+)
  Location: Mitochondrion inner membrane; Peripheral membrane protein. Mitochondrion intermembrane space
  Function: Lipid kinase that can phosphorylate both monoacylglycerol and diacylglycerol to form lysophosphatidic acid (LPA) and phosphatidic acid (PA), respectively (By similarity). Phosphorylates ceramide but not sphingosine (By similarity). Phosphorylates 1,2-dioleoylglycerol more rapidly than 2,3-dioleoylglycerol (By similarity). Independently of its lipid kinase activity, acts as a component of the TIM22 complex (By similarity). The TIM22 complex mediates the import and insertion of multi-pass transmembrane proteins into the mitochondrial inner membrane by forming a twin-pore translocase that uses the membrane potential as the external driving force (By similarity).
  Evidence for the pathway: by similarity
